Organism: Rhodopseudomonas palustris (strain BisB18)

Member: Ubiquinone biosynthesis O-methyltransferase, gene ubiG (RPC_0515), UniProt Q21BZ6, EC 2.1.1.222, 2.1.1.64
  a 3-demethylubiquinol + S-adenosyl-L-methionine = a ubiquinol + S-adenosyl-L-homocysteine + H(+) [RHEA:44380]
  a 3-(all-trans-polyprenyl)benzene-1,2-diol + S-adenosyl-L-methionine = a 2-methoxy-6-(all-trans-polyprenyl)phenol + S-adenosyl-L-homocysteine + H(+) [RHEA:31411]
  Function: O-methyltransferase that catalyzes the 2 O-methylation steps in the ubiquinone biosynthetic pathway.
  Evidence for the pathway: by sequence model

Pathway: ubiquinone biosynthesis (cofactor biosynthesis) in Rhodopseudomonas palustris (strain BisB18).
